Chorismate biosynthesis in Clostridium perfringens (strain SM101 / Type A)

Class: Metabolic intermediate biosynthesis

Sub-pathway: chorismate from D-erythrose 4-phosphate and phosphoenolpyruvate
Step 2 of 7: 3-dehydroquinate synthase, gene aroB (CPR_0689), UniProt Q0SV35, EC 4.2.3.4
  7-phospho-2-dehydro-3-deoxy-D-arabino-heptonate = 3-dehydroquinate + phosphate [RHEA:21968]
  Cofactors: Co(2+), Zn(2+), NAD(+)
  Location: Cytoplasm
  Function: Catalyzes the conversion of 3-deoxy-D-arabino-heptulosonate 7-phosphate (DAHP) to dehydroquinate (DHQ).
  Evidence for the pathway: by sequence model
Step 3 of 7: 3-dehydroquinate dehydratase, gene aroQ (CPR_0695), UniProt Q0SV29, EC 4.2.1.10
  3-dehydroquinate = 3-dehydroshikimate + H2O [RHEA:21096]
  Evidence for the pathway: by sequence model
Step 4 of 7: Shikimate dehydrogenase (NADP(+)), gene aroE (CPR_0693), UniProt Q0SV31, EC 1.1.1.25
  shikimate + NADP(+) = 3-dehydroshikimate + NADPH + H(+) [RHEA:17737]
  Function: Involved in the biosynthesis of the chorismate, which leads to the biosynthesis of aromatic amino acids. Catalyzes the reversible NADPH linked reduction of 3-dehydroshikimate (DHSA) to yield shikimate (SA).
  Evidence for the pathway: by sequence model
Step 6 of 7: 3-phosphoshikimate 1-carboxyvinyltransferase, gene aroA (CPR_0690), UniProt Q0SV34, EC 2.5.1.19
  3-phosphoshikimate + phosphoenolpyruvate => 5-O-(1-carboxyvinyl)-3-phosphoshikimate + phosphate [RHEA:21256]
  Location: Cytoplasm
  Evidence for the pathway: by sequence model
